FAM120A2P (Homo sapiens): relations recorded in Comparative Toxicogenomics Database

FAM120A2P is affected by (+)-catechin [PMID 24763279]; Aflatoxin B2 alpha [PMID 30157460]; all-trans-retinoic acid [PMID 23724009]; benzo[e]pyrene [PMID 30157460]; bis(2-ethylhexyl) phthalate [PMID 31163220]; cisplatin [PMID 27392435]; doxorubicin [PMID 29803840]; methapyrilene [PMID 30157460].